EC 4.1.2.40, tagatose-bisphosphate aldolase (SABIO-RK enzyme)
Other names: D-tagatose 1,6-bisphosphate D-glyceraldehyde-3-phosphate-lyase (glycerone-phosphate-forming); D-tagatose-1,6-bisphosphate triosephosphate lyase
Class: Lyases > Carbon-carbon lyases > Aldehyde-lyases

Reactions measured:
- D-Fructose 1,6-bisphosphate <-> D-Glyceraldehyde 3-phosphate + Glycerone phosphate
- D-Tagatose 1,6-bisphosphate <-> D-Glyceraldehyde 3-phosphate + Glycerone phosphate